nitrobenzene degradation II (MetaCyc pathway; reactions matched in BKMS-react)

1. nitrobenzene + NADH + O2 = catechol + nitrite + NAD+
   enzyme: nitroarene dioxygenase (EC 1.14.12.23)
   note: natural substrates
   ids: KEGG R07706; MetaCyc RXN-3661; BRENDA BR51354
Gene names in square brackets are Swiss-Prot proteins with that EC number.